Relations of Homo sapiens LMNTD2-AS1 in Comparative Toxicogenomics Database, through Pathway Commons

LMNTD2-AS1 is affected by acrylamide [PMID 32763439].